HGF Secreted by Mesenchymal Stromal Cells Promotes Primordial Follicle Activation by Increasing the Activity of the PI3K-AKT Signaling Pathway
HGF Secreted by Mesenchymal Stromal Cells Promotes Primordial Follicle Activation by Increasing the Activity of the PI3K-AKT Signaling Pathway. Xin Mi, et al. Stem Cell Rev Rep. 2022;18(5):1834-1850. PMC9209380, F8

Molecular mechanisms through which the hUC-MSC-sec promotes primordial follicle activation. HGF secreted from MSCs promotes the expression of KITL, thereby enhancing the activity of the PI3K-AKT signaling pathway in dormant oocytes and thus activating primordial follicles

Possible Mus musculus genes, matched automatically to the figure's text: Hgf, Kitl, Kit
